ModelSEED biochemistry: compounds

2-heptyl-4-hydroxyquinoline (cpd23605): formula C16H21NO, charge 0, mass 245.0; SMILES CCCCCCCc1cc(=O)c2ccccc2[nH]1; InChIKey UYRHHBXYXSYGHA-UHFFFAOYSA-N; synonyms 2-n-heptyl-4-quinolinol; 2-heptyl-4-quinolinol; 2-heptylquinolin-4-ol; 4-hydroxy-2-heptylquinoline; MetaCyc CPD-12837; reaction: 2-heptyl-4(1H)-quinolone <=> 2-heptyl-4-hydroxyquinoline (rxn60043)
2-heptyl-3,4-dihydroxyquinoline (cpd23606): formula C16H23NO2, charge 0, mass 261.0; SMILES CCCCCCCC1Nc2ccccc2C(=O)C1O; InChIKey ZLTSTSWOFBGUHT-UHFFFAOYSA-N; synonyms 2-heptyl-3,4-quinolinediol; MetaCyc CPD-12839
reduced pyocyanine (cpd23609): formula C13H12N2O, charge 0, mass 212.0; SMILES CN1c2ccccc2Nc2c(O)cccc21; InChIKey ZWVBCRHOFNVAHM-UHFFFAOYSA-N; MetaCyc CPD-12848
9,10-diazaanthracene (cpd23620): formula C12H8N2, charge 0, mass 180.0; SMILES c1ccc2nc3ccccc3nc2c1; InChIKey PCNDJXKNXGMECE-UHFFFAOYSA-N; synonyms acridizine; azophenylene; dibenzo-p-diazine; dibenzoparadiazine; dibenzopyrazine; phenazine; MetaCyc CPD-12873; ChEBI 36674; reaction: O2 + 5,10-dihydrophenazine => H2O2 + 9,10-diazaanthracene (rxn41356)
(-)-gamma-cadinene (cpd23622): formula C15H24, charge 0, mass 204.0; SMILES C=C1CC[C@H](C(C)C)[C@H]2C=C(C)CC[C@H]12; InChIKey WRHGORWNJGOVQY-RBSFLKMASA-N; MetaCyc CPD-12881; reaction: (2Z,6E)-Farnesyl diphosphate => PPi + (-)-gamma-cadinene (rxn22223)
(+)-gamma-gurjunene (cpd23623): formula C15H24, charge 0, mass 204.0; SMILES C=C(C)[C@H]1C=C2C(C)CC[C@@H]2[C@H](C)CC1; InChIKey DUYRYUZIBGFLDD-ZXCYLUJYSA-N; MetaCyc CPD-12892
(S)-(-)-3,7-dimethyl-6-octenoic acid (cpd23624): formula C10H17O2, charge -1, mass 170.0; SMILES CC(C)=CCC[C@H](C)CC(=O)[O-]; InChIKey GJWSUKYXUMVMGX-VIFPVBQESA-M; synonyms (3S)-3,7-dimethyl-6-octenoate; (3S)-3,7-dimethyloct-6-enoate; (S)-(-)-citronellate; (S)-(-)-citronellic acid; (S)-3,7-dimethyl-6-octenoate; MetaCyc CPD-12894; ChEBI 143914; reaction: H2O + NADP + (S)-(-)-Citronellal => NADPH + 2 H+ + (S)-(-)-3,7-dimethyl-6-octenoic acid (rxn54922)
(R)-(+)-citronellate (cpd23625): formula C10H17O2, charge -1, mass 170.0; SMILES CC(C)=CCC[C@@H](C)CC(=O)[O-]; InChIKey GJWSUKYXUMVMGX-SECBINFHSA-M; synonyms (R)-(+)-citronellic acid; MetaCyc CPD-12895
(5E,9E)-6,10,14-trimethyl-5,9,13-pentadecatrien-2-one (cpd23626): formula C18H30O, charge 0, mass 262.0; SMILES CC(=O)CC/C=C(\C)CC/C=C(\C)CCC=C(C)C; InChIKey LTUMRKDLVGQMJU-IUBLYSDUSA-N; synonyms (E,E)-farnesylacetone; 5,9,13-pentadecatrien-2-one, 6,10,14-trimethyl-, (5E,9E)-; trans, trans-farnesylacetone; farnesyl acetone; MetaCyc CPD-12898
(5E)-6,10-dimethyl-5,9-undecen-2-one (cpd23627): formula C13H22O, charge 0, mass 194.0; SMILES CC(=O)CC/C=C(\C)CCC=C(C)C; InChIKey HNZUNIKWNYHEJJ-FMIVXFBMSA-N; synonyms (E)-geranylacetone; 5,9-undecadien-2-one, 6,10-dimethyl-, (5E)-; 6,10-dimethyl-(E)-5,9-undecadien-2-one; trans-6,10-dimethyl-5,9-undecadien-2-one; trans-geranylacetone; MetaCyc CPD-12901
conduritol-beta-epoxide (cpd23644): formula C6H10O5, charge 0, mass 162.0; SMILES O[C@H]1[C@H](O)[C@@H](O)C2OC2[C@@H]1O; InChIKey ZHMWOVGZCINIHW-SPHYCDKFSA-N; MetaCyc CPD-12924
trihydroxypyrazine (cpd23645): formula C4H3N2O3, charge -1, mass 128.0; SMILES O=c1[n-]c(O)c[nH]c1=O; InChIKey CYYHJYKSHDLDAR-UHFFFAOYSA-M; MetaCyc CPD-12925
gilvocarcin V (cpd23654): formula C27H26O9, charge 0; SMILES C=Cc1cc(OC)c2c(c1)c(=O)oc1c2cc(OC)c2c(O)ccc([C@H]3O[C@H](C)[C@H](O)[C@H](O)[C@H]3O)c21; InChIKey MSXWAMODDZJPTG-QGZLGSDISA-N; MetaCyc CPD-12943
simocylinone D8 (cpd23655): formula C19H17O8R, charge 0; SMILES *c1ccc2c(c1O)C(O)C13OC1(C2=O)C1(O)C(=O)C=C(C)CC1(O)CC3O; MetaCyc CPD-12944
heptane-3,5-dione (cpd23669): formula C7H12O2, charge 0, mass 128.0; SMILES CCC(=O)CC(=O)CC; InChIKey DGCTVLNZTFDPDJ-UHFFFAOYSA-N; MetaCyc CPD-12975
octane-2,4-dione (cpd23670): formula C8H14O2, charge 0, mass 142.0; SMILES CCCCC(=O)CC(C)=O; InChIKey GJYXGIIWJFZCLN-UHFFFAOYSA-N; MetaCyc CPD-12976
2-acetylcyclohexanone (cpd23671): formula C8H12O2, charge 0, mass 140.0; SMILES CC(=O)C1CCCCC1=O; InChIKey OEKATORRSPXJHE-UHFFFAOYSA-N; MetaCyc CPD-12977
CPD-12980 (cpd23672): formula C7H9O6R, charge 0; SMILES *O[C@H]1OC(C(=O)OC)=C[C@H](O)[C@H]1O; synonyms 4-deoxy-6-O-methyl-alpha-D-galact-4-enuronoside; 4-deoxy-6-O-methyl-alpha-D-gluc-4-enuronoside; a pectin oligosaccharide with 4-(4-deoxy-alpha-D-galact-4-enuronosyl)-D-galacturonate end; an oligosaccharide with 4-deoxy-6-O-methyl-alpha-D-galact-4-enuronate end; an unsaturated pectin oligosaccharide; MetaCyc CPD-12980; reaction: (nothing) <=> CPD-12980 (rxn18938)
CPD-12982 (cpd23674): formula C6H6O6R, charge -1; SMILES *O[C@H]1OC(C(=O)[O-])=C[C@H](O)[C@H]1O; MetaCyc CPD-12982; reaction: Xanthan <=> CPD-12982 + beta-D-Man-4,6-pyruvate (rxn18940)
CPD-12984 (cpd23676): formula C12H14O13R2, charge -2; SMILES *O[C@@H]1O[C@H](C(=O)[O-])[C@@H](O[C@@H]2O[C@H](C(=O)[O-])[C@@H](O*)[C@H](O)[C@H]2O)[C@H](O)[C@H]1O; MetaCyc CPD-12984
(5R,6R)-6-amino-5-hydroxycyclohexa-1,3-diene-1-carboxylate (cpd23678): formula C7H9NO3, charge 0, mass 155.0; SMILES [NH3+][C@@H]1C(C(=O)[O-])=CC=C[C@H]1O; InChIKey XBTXTLKLSHACSS-PHDIDXHHSA-N; synonyms trans-2,3-dihydro-3-hydroxyanthranilate; trans-2,3-dihydro-3-hydroxyanthranilic acid; MetaCyc CPD-12987
methoxyacetate (cpd23682): formula C3H5O3, charge -1, mass 90.0; SMILES COCC(=O)[O-]; InChIKey RMIODHQZRUFFFF-UHFFFAOYSA-M; MetaCyc CPD-12993
tetrahydropteroyl penta-L-glutamate (cpd23683): formula C39H45N11O18, charge -6, mass 961.0; SMILES Nc1nc2c(c(=O)[nH]1)N[C@@H](CNc1ccc(C(=O)N[C@@H](CCC(=O)N[C@@H](CCC(=O)N[C@@H](CCC(=O)N[C@@H](CCC(=O)N[C@@H](CCC(=O)[O-])C(=O)[O-])C(=O)[O-])C(=O)[O-])C(=O)[O-])C(=O)[O-])cc1)CN2; InChIKey MEFNETHLDFHDHW-BTNSXGMBSA-H; synonyms H4PteGlu5; MetaCyc CPD-12994
tetrahydropteroyl tetra-L-glutamate (cpd23684): formula C34H39N10O15, charge -5, mass 832.0; SMILES Nc1nc2c(c(=O)[nH]1)N[C@@H](CNc1ccc(C(=O)N[C@@H](CCC(=O)N[C@@H](CCC(=O)N[C@@H](CCC(=O)N[C@@H](CCC(=O)[O-])C(=O)[O-])C(=O)[O-])C(=O)[O-])C(=O)[O-])cc1)CN2; InChIKey QMRDYSJNELIKRE-SXYSDOLCSA-I; synonyms H4PteGlu4; MetaCyc CPD-12995
5,10-methylenetetrahydropteroyl tri-L-glutamate (cpd23685): formula C30H33N9O12, charge -4, mass 715.0; SMILES Nc1nc2c(c(=O)[nH]1)N1CN(c3ccc(C(=O)N[C@@H](CCC(=O)N[C@@H](CCC(=O)N[C@@H](CCC(=O)[O-])C(=O)[O-])C(=O)[O-])C(=O)[O-])cc3)C[C@H]1CN2; InChIKey IZNASDYZFZUYJM-XWSJACJDSA-J; synonyms 5,10-methylene-H4PteGlu3; MetaCyc CPD-12996; reaction: ATP + L-Glutamate + 5,10-methylenetetrahydropteroyl tri-L-glutamate <=> ADP + Phosphate + H+ + 5,10-methylenetetrahydropteroyl tetra-L-glutamate (rxn36719)
5,10-methylenetetrahydropteroyl penta-L-glutamate (cpd23687): formula C40H45N11O18, charge -6, mass 973.0; SMILES Nc1nc2c(c(=O)[nH]1)N1CN(c3ccc(C(=O)N[C@@H](CCC(=O)N[C@@H](CCC(=O)N[C@@H](CCC(=O)N[C@@H](CCC(=O)N[C@@H](CCC(=O)[O-])C(=O)[O-])C(=O)[O-])C(=O)[O-])C(=O)[O-])C(=O)[O-])cc3)C[C@H]1CN2; InChIKey ULQWZJXUXMEHOO-RFXJPFPRSA-H; synonyms 5,10-methylene-H4PteGlu5; MetaCyc CPD-12998; reaction: ATP + L-Glutamate + 5,10-methylenetetrahydropteroyl tetra-L-glutamate <=> ADP + Phosphate + H+ + 5,10-methylenetetrahydropteroyl penta-L-glutamate (rxn36720)
4-nitrophenyl-beta-D-glucuronide (cpd23688): formula C12H12NO9, charge -1, mass 315.0; SMILES O=C([O-])[C@H]1O[C@@H](Oc2ccc([N+](=O)[O-])cc2)[C@H](O)[C@@H](O)[C@@H]1O; InChIKey QSUILVWOWLUOEU-GOVZDWNOSA-M; synonyms p-nitrophenyl-beta-D-glucuronide; MetaCyc CPD-13
(E)-2-decenal (cpd23690): formula C10H18O, charge 0, mass 154.0; SMILES CCCCCCC/C=C/C=O; InChIKey MMFCJPPRCYDLLZ-CMDGGOBGSA-N; synonyms (2E)-dec-2-enal; (2E)-decenal; 2-decen-1-al; 2-decenal; 3-heptylacrolein; trans-2-decenal; decenaldehyde; decylenic aldehyde; MetaCyc CPD-13003; ChEBI 133455; reaction: NADPH + H+ + (E)-2-decenal => NADP + Decanal (rxn52995)
UDP-N-acetylmuramoyl-L-alanyl-gamma-D-glutamyl-D-lysine (cpd23701): formula C34H52N7O24P2, charge -3, mass 1007.0; SMILES CC(=O)N[C@H]1[C@@H](OP(=O)([O-])OP(=O)([O-])OC[C@H]2O[C@@H](n3ccc(=O)[nH]c3=O)[C@H](O)[C@@H]2O)O[C@H](CO)[C@@H](O)[C@@H]1O[C@H](C)C(=O)N[C@@H](C)C(=O)N[C@H](CCC(=O)NCCCC[C@@H]([NH3+])C(=O)[O-])C(=O)[O-]; InChIKey SZWLBLZDTAZJIG-PIRUYWTCSA-K; synonyms N(6)-(UDP-N-acetyl-alpha-D-muramoyl-L-alanyl-gamma-D-glutamyl)-D-lysine; UDP-N-acetyl-alpha-D-muramoyl-L-alanyl-gamma-D-glutamyl-Nepsilon-D-lysine; MetaCyc CPD-13018; ChEBI 83912; reaction: ATP + UDP-N-acetylmuramoyl-L-alanyl-D-glutamate + D-Lysine <=> ADP + Phosphate + H+ + UDP-N-acetylmuramoyl-L-alanyl-gamma-D-glutamyl-D-lysine (rxn22343)
ribose 1,3-cyclic phosphate (cpd23707): formula C5H8O7P, charge -1, mass 212.0; SMILES O=P1([O-])OC2O[C@H](CO)[C@@H](O1)[C@H]2O; InChIKey ONTWKCPWRKFYOT-SOOFDHNKSA-M; MetaCyc CPD-13024
MAD (cpd23710): formula C20H22MoN10O14P2S2, charge -2, mass 852.0; SMILES Nc1nc2c(c(=O)[nH]1)NC1C3=C([S][Mo](=[O])(=[O])[S]3)C(COP(=O)([O-])OP(=O)([O-])OC[C@H]3O[C@@H](n4cnc5c(N)ncnc54)[C@H](O)[C@@H]3O)OC1N2; InChIKey MTRSUXWOAAHQLJ-GOOAGKMJSA-J; synonyms bis-molybdopterin adenine dinucleotide; MPT-AMP; MoO2(OH)Dtpp-mADP; adenylyl molybdenum cofactor; molybdopterin adenine dinucleotide; MetaCyc CPD-13035; reaction: ATP + H+ + Molybdoenzyme molybdenum cofactor <=> PPi + MAD (rxn46026)
multiflorenol (cpd23714): formula C30H50O, charge 0, mass 426.0; SMILES CC1(C)CC[C@]2(C)CC[C@]3(C)C4=CC[C@H]5C(C)(C)[C@@H](O)CC[C@]5(C)[C@H]4CC[C@@]3(C)[C@@H]2C1; InChIKey ZDFUASMRJUVZJP-GIIHIBIBSA-N; MetaCyc CPD-13049; reaction: Squalene 2,3-oxide => multiflorenol (rxn22389)
archaeosine (cpd23720): formula C12H17N6O5, charge 1, mass 324.0; SMILES NC(=[NH2+])c1cn([C@@H]2O[C@H](CO)[C@@H](O)[C@H]2O)c2nc(N)[nH]c(=O)c12; InChIKey PEMQXWCOMFJRLS-RPKMEZRRSA-O; MetaCyc CPD-13057
N-acetyl-beta-D-galactosaminyl-(1-3)-beta-D-galactosyl-(1-4)-beta-D-glucosyl-(1&harr,1)-ceramide (cpd23722): formula C39H69N2O18R, charge 0; SMILES *C(=O)N[C@@H](CO[C@@H]1O[C@H](CO)[C@@H](O[C@@H]2O[C@H](CO)[C@H](O)[C@H](O[C@@H]3O[C@H](CO)[C@@H](O)[C@H](O)[C@H]3NC(C)=O)[C@H]2O)[C@H](O)[C@H]1O)[C@H](O)/C=C/CCCCCCCCCCCCC; synonyms lactotriaosylceramide; MetaCyc CPD-13063; reaction: UDP-galactose + N-acetyl-beta-D-galactosaminyl-(1-3)-beta-D-galactosyl-(1-4)-beta-D-glucosyl-(1&harr,1)-ceramide <=> UDP + H+ + beta-D-galactosyl-(1,4)-N-acetyl-D-galactosaminyl-(1-3)-beta-D-galactosyl-1,4-D-glucosyl-(1&harr,1)-ceramide (rxn22398)
beta-D-galactosyl-(1,4)-N-acetyl-D-galactosaminyl-(1-3)-beta-D-galactosyl-1,4-D-glucosyl-(1&harr,1)-ceramide (cpd23723): formula C45H79N2O23R, charge 0; SMILES *C(=O)N[C@@H](CO[C@@H]1O[C@H](CO)[C@@H](O[C@@H]2O[C@H](CO)[C@H](O)[C@H](O[C@@H]3O[C@H](CO)[C@@H](O[C@@H]4O[C@H](CO)[C@H](O)[C@H](O)[C@H]4O)[C@H](O)[C@H]3NC(C)=O)[C@H]2O)[C@H](O)[C@H]1O)[C@H](O)/C=C/CCCCCCCCCCCCC; MetaCyc CPD-13064; reaction: UDP-galactose + N-acetyl-beta-D-galactosaminyl-(1-3)-beta-D-galactosyl-(1-4)-beta-D-glucosyl-(1&harr,1)-ceramide <=> UDP + H+ + beta-D-galactosyl-(1,4)-N-acetyl-D-galactosaminyl-(1-3)-beta-D-galactosyl-1,4-D-glucosyl-(1&harr,1)-ceramide (rxn22398)
(+)-2-epi-prezizaene (cpd23724): formula C15H24, charge 0, mass 204.0; SMILES C=C1[C@@H]2CC[C@]3(C2)[C@H](C)CC[C@@H]3C1(C)C; InChIKey RFSYBMDOYOBTCL-OPQSFPLASA-N; synonyms (3R,3aS,6R,8aS)-3,8,8-trimethyl-7-methylideneoctahydro-1H-3a,6-methanoazulene; (3R,3aS,8aS)-3,8,8-trimethyl-7-methylideneoctahydro-1H-3a,6-methanoazulene; MetaCyc CPD-13069; ChEBI 62762; reaction: (2Z,6E)-Farnesyl diphosphate <=> PPi + (+)-2-epi-prezizaene (rxn22400)
15,16-dihydroxyoctadeca-9,12-dienoate (cpd23733): formula C18H31O4, charge -1, mass 312.0; SMILES CCC(O)C(O)C/C=C\C/C=C\CCCCCCCC(=O)[O-]; InChIKey LKLLJYJTYPVCID-OHPMOLHNSA-M; synonyms (9Z,12Z)-15,16-dihydroxyoctadeca-9,12-dienoate; (9Z,12Z)-15,16-dihydroxyoctadeca-9,12-dienoic acid; (9Z,12Z)-15,16-dihydroxyoctadecadienoate; 15,16-DiHODE; 15,16-dihydroxyoctadeca-9,12-dienoic acid; MetaCyc CPD-13093; reaction: H2O + 15,16-epoxyoctadeca-9,12-dienoate <=> 15,16-dihydroxyoctadeca-9,12-dienoate (rxn22460)